Pathway figure: Inhibition of angiogenic pathways: targeting multiple angiogenic ligands and cell membrane receptors.Notes: Tumor and host endothelial cells release angiogenic ligands that interact in an autocrine and paracrine fashion
Paper: Profile of pazopanib and its potential in the treatment of epithelial ovarian cancer. Brittany A Davidson, et al. Int J Womens Health. 2014;6:289-300. PMC3958497, Figure 1
Automatic matches of the figure's words to Homo sapiens gene names (unchecked): FGF6, FGF9, FGF5, FGF13, FGF17, FGF10, FGF12, FGF18, VEGFD, FGF7, FGF8, FGF11, FGF4, PGF, FGF16, FGF19, FGF14, FGF23, FGF21, FGF22, FGF2, PDGFA, FGF1, TIE1, PDGFB, FGF3, VEGFC, FGF20, PDGFD, VEGFA, VEGFB, TUBE1, PDGFC

Caption: Inhibition of angiogenic pathways: targeting multiple angiogenic ligands and cell membrane receptors.Notes: Tumor and host endothelial cells release angiogenic ligands that interact in an autocrine and paracrine fashion. Bevacizumab targets the VEGF ligand and inhibits VEGF-induction of VEGF receptors. Trebananib binds Ang1 and Ang2 ligands, inhibiting binding to the TIE receptor thus preventing activation of the angiopoietin pathway. TKI target and inhibit the intracellular component of multiple cell membrane tyrosine kinase receptors (PDGF, VEGF, and FGF receptors).Abbreviations: PDGF, platelet derived growth factor; VEGF, vascular endothelial growth factor; FGF, fibroblast growth factor; Ang1, angiopoietin-1; Ang2, angiopoietin-2; TIE, tyrosine kinase with immunoglobulin-like and EGF-like domains 1; TKI, tyrosine kinase inhibitors.
